# FAAP20 (FA core complex associated protein 20)

Organism: Homo sapiens
Source: PhosphoSitePlus regulatory sites

Modified sites with a known effect (4):
- S48 phosphorylation: AELLRTVsPELILDH | domain FANCA_interact | function: protein stabilization; molecular association, regulation; protein conformation | process: signaling pathway regulation | protein binding: PIN1 (induced) | note: PIN1 interaction regulate the FBW7 proteolytic signaling ; isomerization of pFAAP20 by PIN1 | PMID 30789902
- S113 phosphorylation: GAGGHLEsPARSLPQ | domain FANCA_interact | function: protein degradation; ubiquitination | protein binding: FBXW7 (induced) | PMID 27232758
- K152 ubiquitylation: RSCPMCQkEFAPRLT | domain UBZ_FAAP20 | function: protein degradation; ubiquitination | protein binding: FBXW7 (induced) | PMID 27232758
- K152 acetylation: RSCPMCQkEFAPRLT | domain UBZ_FAAP20 | function: protein stabilization; ubiquitination | note: antagonizes FAAP20 ubiquitination and degradation | PMID 32763975

UniProt: Q6NZ36
